Equation: beta-nicotinamide D-riboside + ATP = beta-nicotinamide D-ribonucleotide + ADP + H(+)
Left side:
- beta-nicotinamide D-riboside [N-ribosylnicotinamide]: CHEBI:15927; formula C11H15N2O5, charge 1; SMILES NC(=O)c1ccc[n+]([C@@H]2O[C@H](CO)[C@@H](O)[C@H]2O)c1
- ATP [ATP(4−)]: CHEBI:30616; formula C10H12N5O13P3, charge -4; SMILES Nc1ncnc2c1ncn2[C@@H]1O[C@H](COP(=O)([O-])OP(=O)([O-])OP(=O)([O-])[O-])[C@@H](O)[C@H]1O
Right side:
- beta-nicotinamide D-ribonucleotide [NMN−]: CHEBI:14649; formula C11H14N2O8P, charge -1; SMILES NC(=O)c1ccc[n+]([C@@H]2O[C@H](COP(=O)([O-])[O-])[C@@H](O)[C@H]2O)c1
- ADP [ADP(3−)]: CHEBI:456216; formula C10H12N5O10P2, charge -3; SMILES Nc1ncnc2c1ncn2[C@@H]1O[C@H](COP(=O)([O-])OP(=O)([O-])[O-])[C@@H](O)[C@H]1O
- H(+) [hydron]: CHEBI:15378; formula H, charge 1; SMILES [H+]
Reaction SMILES (left to right): NC(=O)C1=C[N+]([C@@H]2O[C@H](CO)[C@@H](O)[C@H]2O)=CC=C1.NC1=NC=NC2=C1N=CN2[C@@H]1O[C@H](COP(=O)([O-])OP(=O)([O-])OP(=O)([O-])[O-])[C@@H](O)[C@H]1O>>NC(=O)C1=C[N+]([C@@H]2O[C@H](COP(=O)([O-])[O-])[C@@H](O)[C@H]2O)=CC=C1.NC1=NC=NC2=C1N=CN2[C@@H]1O[C@H](COP(=O)([O-])OP(=O)([O-])[O-])[C@@H](O)[C@H]1O.[H+]
Status: approved, chemically balanced.

Enzymes curated in Swiss-Prot (12 proteins, 10 organisms):
- Haemophilus influenzae (strain ATCC 51907 / DSM 11121 / KW20 / Rd): nadR (P44308; experimental; PMID:12446641)
- Homo sapiens (Human): NMRK2 (Q9NPI5; experimental; PMID:17914902); NMRK1 (Q9NWW6; experimental; PMID:17914902, PMID:8809081)
- Salmonella typhimurium (strain LT2 / SGSC1412 / ATCC 700720): nadR (P24518; experimental; PMID:15805524)
- Eremothecium gossypii (strain ATCC 10895 / CBS 109.51 / FGSC 9923 / NRRL Y-1056) (Yeast) (Ashbya gossypii): NRK1 (P62511; by similarity)
- Escherichia coli (strain K12): nadR (P27278)
- Klebsiella pneumoniae: nadR (P47981)
- Mus musculus (Mouse): Nmrk1 (Q91W63; by similarity); Nmrk2 (Q9D7C9; by similarity)
- Rattus norvegicus (Rat): Nmrk1 (Q6AY91; by similarity)
- Saccharomyces cerevisiae (strain ATCC 204508 / S288c) (Baker's yeast): NRK1 (P53915; by similarity)
- Schizosaccharomyces pombe (strain 972 / ATCC 24843) (Fission yeast): nrk1 (Q9C0W1; by similarity)

Literature: PMID:10464228, PMID:17914902, PMID:8809081, PMID:12446641, PMID:15805524

Enzyme classification: EC 2.7.1.22, ribosylnicotinamide kinase
Gene Ontology function: GO:0050262 ribosylnicotinamide kinase activity
Cross-references: Reactome R-HSA-8869627.5; Reactome R-HSA-8869633.5; EcoCyc RIBOSYLNICOTINAMIDE-KINASE-RXN; MetaCyc RIBOSYLNICOTINAMIDE-KINASE-RXN; KEGG R02324
Rhea entry RHEA:14017.
